Reaction: lutein + NADP(+) + H2O = Alpha-Cryptoxanthin + O2 + NADPH
Not balanced or not checked.
Compounds:
- lutein (MNXM1371524; chebi:28838), C40H56O2, charge 0, SMILES CC1=C[C@H](O)CC(C)(C)[C@H]1/C=C/C(C)=C/C=C/C(C)=C/C=C/C=C(C)/C=C/C=C(C)/C=C/C1=C(C)C[C@@H](O)CC1(C)C
- NADP(+) (MNXM5; chebi:58349), C21H25N7O17P3, charge -3, SMILES NC(=O)C1=CC=C[N+]([C@@H]2O[C@H](COP(=O)([O-])OP(=O)([O-])OC[C@H]3O[C@@H](N4C=NC5=C4N=CN=C5N)[C@H](OP(=O)([O-])[O-])[C@@H]3O)[C@@H](O)[C@H]2O)=C1
- H2O (WATER; mnx:WATER), H2O, charge 0, SMILES [H]O[H]
- Alpha-Cryptoxanthin (MNXM735278; biggM:crpxan)
- O2 (MNXM735438; chebi:15379), O2, charge 0, SMILES O=O
- NADPH (MNXM738702; chebi:57783), C21H26N7O17P3, charge -4, SMILES NC(=O)C1=CN([C@@H]2O[C@H](COP(=O)([O-])OP(=O)([O-])OC[C@H]3O[C@@H](N4C=NC5=C4N=CN=C5N)[C@H](OP(=O)([O-])[O-])[C@@H]3O)[C@@H](O)[C@H]2O)C=CC1

The same reaction in each source database:
- BiGG: H2O H2O + Lutein + Nicotinamide adenine dinucleotide phosphate = H+ + O2 O2 + Alpha-Cryptoxanthin + Nicotinamide adenine dinucleotide phosphate - reduced

Names: Cryptoxanthin hydroxylase
EC numbers: 1.14.99.45 (Transferred entry: 1.14.14.158)
Source identifiers: BiGG CXHY
MetaNetX MNXR96955
